phenolic glucoside malonyltransferase (phenolic glucoside malonyltransferase 1, PMAT1, UniProt Q940Z5)

Organism: Arabidopsis thaliana
EC: 2.3.1.-

Function:
Phenolic glucoside malonyltransferase is an enzyme in the cytosol that detoxifies xenobiotic glucosides via malonylation. In Arabidopsis thaliana, phenolic glucoside malonyltransferase is encoded by 2 differentially expressed genes (PMAT1, PMAT2).

Reactions catalysed:
4-methylumbelliferyl glucoside + Malonyl-CoA => 4-methylumbelliferone 6'-O-malonylglucoside + Coenzyme A
2-naphthol glucoside + Malonyl-CoA => 2-naphthol 6'-O-malonylglucoside + Coenzyme A
1-naphthol glucoside + Malonyl-CoA => 1-naphthol 6'-O-malonylglucoside + Coenzyme A